HHIPL1 (Homo sapiens): relations recorded in Comparative Toxicogenomics Database

HHIPL1 is affected by Resveratrol [PMID 23557933]; aflatoxin B1 [PMID 30157460]; benzo[a]pyrene [PMID 27901495, 30157460]; fonofos [PMID 22847954]; niclosamide [PMID 36318118]; paracetamol [PMID 22230336, 33387578]; parathion [PMID 22847954]; terbufos [PMID 22847954]; valproic acid [PMID 29154799].